GP9 (glycoprotein IX (platelet))
Signalling relations curated in SPIKE. Organism: Homo sapiens.

- Member of: GP Ib-IX-V complex (complex)
- Interacts with: CRK [PMID 17474147]